Rex regulon
Roseiflexus sp. RS-1, RegPrecise 3

Biological process: Energy metabolism
Effector: NADH
Regulator family: Rex
Regulator locus tag: RoseRS_4103
Regulog: Rex - Chloroflexia
Regulator type: Transcription factor
Regulation mode: repressor
Size: 23 genes in 10 operons
Method: comparative genomics reconstruction; positions are relative to the first gene's start codon

Regulated operons:
- fpr. Site: CTGTTCCATCCATCACAA at -106 (score 3.8). Genes: fpr (RoseRS_0005): Ferredoxin--NADP(+) reductase (EC 1.18.1.2).
- Cagg_2669-Cagg_2670. Sites: TTGTGATTATTATTGCAA at -73 (score 5); TCGTGAAGTGTATCACGA at -51 (score 5.1). Genes: Cagg_2669 (RoseRS_0596): Cytochrome c family protein; Cagg_2670 (RoseRS_0597): hypothetical protein.
- Cagg_1949. Site: TTGTGCAAGATTTCACGT at -40 (score 4.6). Genes: Cagg_1949 (RoseRS_2002): GCN5-related N-acetyltransferase.
- atpB-atpE-atpF-atpH-atpA-atpG-atpD-atpC. Site: TTGTGAAAGTGTTCTCAA at -44 (score 4.4). Genes: atpB (RoseRS_0518): ATP synthase A chain (EC 3.6.3.14); atpE (RoseRS_0517): ATP synthase C chain (EC 3.6.3.14); atpF (RoseRS_0516): ATP synthase B chain (EC 3.6.3.14); atpH (RoseRS_0515): ATP synthase delta chain (EC 3.6.3.14); atpA (RoseRS_0514): ATP synthase alpha chain (EC 3.6.3.14); atpG (RoseRS_0513): ATP synthase gamma chain (EC 3.6.3.14); atpD (RoseRS_0512): ATP synthase beta chain (EC 3.6.3.14); atpC (RoseRS_0511): ATP synthase epsilon chain (EC 3.6.3.14).
- hepT. Site: TTGTTCAGTATTTCACAA at -48 (score 5.3). Genes: hepT (RoseRS_1698): Heptaprenyl diphosphate synthase component II (EC 2.5.1.30).
- rex. Site: TAGTGCTACACTTCACAT at -157 (score 4.3). Genes: rex (RoseRS_4103): Redox-sensitive transcriptional regulator Rex.
- cyoA-cyoB-cyoC-cyoD-cyoE. Site: TCGTGCAACTTTTCACGT at -131 (score 4.1). Genes: cyoA (RoseRS_2263): Cytochrome c oxidase polypeptide II (EC 1.9.3.1); cyoB (RoseRS_2264): Cytochrome c oxidase polypeptide I (EC 1.9.3.1); cyoC (RoseRS_2265): Cytochrome c oxidase polypeptide III (EC 1.9.3.1); cyoD (RoseRS_2266): caa(3)-type oxidase, subunit IV; cyoE (RoseRS_2267): CtaG protein.
- ctaB. Site: TTGTGAAGTTTGACACAA at -116 (score 4.7). Genes: ctaB (RoseRS_0224): Heme O synthase, protoheme IX farnesyltransferase (EC 2.5.1.-).
- pckA. Site: TCGTGATGTGTTTCACGA at -42 (score 5.3). Genes: pckA (RoseRS_2496): Phosphoenolpyruvate carboxykinase [GTP] (EC 4.1.1.32).
- bchY-bchZ. Site: TTGTGAATGTTATCACCT at -56 (score 4.5). Genes: bchY (RoseRS_3257): Chlorophyllide reductase subunit BchY (EC 1.18.-.-); bchZ (RoseRS_3256): Chlorophyllide reductase subunit BchZ (EC 1.18.-.-).
